# OPN1SW
Organism: Homo sapiens
Protein name: Short-wave-sensitive opsin 1

Ligands in cell-cell communication lists:
- (-)-Morphine: listed by MetaLinksDB; metabolite binding; score 382
- 2-Arachidonyl Glycerol ether: listed by MetaLinksDB; metabolite binding; score 205
- Acetaldehyde: listed by MetaLinksDB; metabolite binding; score 322
- Adenosine: listed by MetaLinksDB; metabolite binding; score 237
- Alfentanil: listed by MetaLinksDB; metabolite binding; score 273
- Amitriptyline: listed by MetaLinksDB; metabolite binding; score 286
- Amoxapine: listed by MetaLinksDB; metabolite binding; score 214
- Amphetamine: listed by MetaLinksDB; metabolite binding; score 275
- Anandamide: listed by MetaLinksDB; metabolite binding; score 350
- Carvedilol: listed by MetaLinksDB; metabolite binding; score 274
- Chlorpromazine: listed by MetaLinksDB; metabolite binding; score 267
- Ciprofloxacin: listed by MetaLinksDB; metabolite binding; score 282
- Clenbuterol: listed by MetaLinksDB; metabolite binding; score 276
- Cyclohexylamine: listed by MetaLinksDB; metabolite binding; score 307
- D-Mannose: listed by MetaLinksDB; metabolite binding; score 322
- Desipramine: listed by MetaLinksDB; metabolite binding; score 280
- Dopamine: listed by MetaLinksDB; metabolite binding; score 274
- Glycine: listed by MetaLinksDB; metabolite binding; score 283
- Histamine: listed by MetaLinksDB; metabolite binding; score 374; metabolite activation
- Norepinephrine: listed by MetaLinksDB; metabolite binding; score 249
- Nortriptyline: listed by MetaLinksDB; metabolite binding; score 286
- Oxymetazoline: listed by MetaLinksDB; metabolite binding; score 270
- PA(16:0/16:0): listed by MetaLinksDB; metabolite binding; score 322
- PE(16:0/16:0): listed by MetaLinksDB; metabolite binding; score 322
- Palmitic acid: listed by MetaLinksDB; metabolite binding; score 467; metabolite activation
- Polyoxyethylene 40 monostearate: listed by MetaLinksDB; metabolite binding; score 287
- Prazosin: listed by MetaLinksDB; metabolite binding; score 366
- Prostaglandin E1: listed by MetaLinksDB; metabolite binding; score 271
- Prostaglandin E2: listed by MetaLinksDB; metabolite binding; score 309
- Retinal: listed by MetaLinksDB; metabolite binding; score 937
- Serotonin: listed by MetaLinksDB; metabolite binding; score 310
- Tamsulosin: listed by MetaLinksDB; metabolite binding; score 325
- Thioproperazine: listed by MetaLinksDB; metabolite binding; score 275
- Thymidine: listed by MetaLinksDB; metabolite binding; score 205
- Trazodone: listed by MetaLinksDB; metabolite binding; score 209
- Trehalose: listed by MetaLinksDB; metabolite binding; score 322
- Valsartan: listed by MetaLinksDB; metabolite binding; score 417; metabolite activation
- beta-Ionone: listed by MetaLinksDB; metabolite binding; score 322